Relations of Homo sapiens NME6 in HumanCyc, through Pathway Commons
These relations were computed from reaction records, so a cited paper may support only one of the underlying steps.

NME6 catalyses a step that follows the step catalysed by A4GALT [PMID 10747952, 10748143, 11896312]; ABO [PMID 2121736]; AK3; AK4; ALG13; ALG5 [PMID 8280060, 10359825]; ATP5F1A [PMID 12110673]; ATP5F1B [PMID 12110673]; ATP5F1C [PMID 12110673]; ATP5F1D [PMID 12110673]; ATP5F1E [PMID 12110673]; ATP5MC1 [PMID 12110673]; ATP5MC2 [PMID 12110673]; ATP5MC3 [PMID 12110673]; ATP5ME [PMID 12110673]; ATP5MF [PMID 12110673]; ATP5MG [PMID 12110673]; ATP5PB [PMID 12110673]; ATP5PD [PMID 12110673]; ATP5PF [PMID 12110673]; ATP5PO [PMID 12110673]; ATP6V0A1 [PMID 9572882, 9916796, 10224039, 10888887, 12628346, 18157129 and 2 more]; ATP6V0B [PMID 9572882, 9916796, 10224039, 10888887, 12628346, 18157129 and 2 more]; ATP6V0C [PMID 9572882, 9916796, 10224039, 10888887, 12628346, 18157129 and 2 more]; ATP6V0D1 [PMID 9572882, 9916796, 10224039, 10888887, 12628346, 18157129 and 2 more].
NME6 catalyses a step that follows the step catalysed by ATP6V0E1 [PMID 9572882, 9916796, 10224039, 10888887, 12628346, 18157129 and 2 more]; ATP6V1A [PMID 9572882, 9916796, 10224039, 10888887, 12628346, 18157129 and 2 more]; ATP6V1B2 [PMID 9572882, 9916796, 10224039, 10888887, 12628346, 18157129 and 2 more]; ATP6V1C1 [PMID 9572882, 9916796, 10224039, 10888887, 12628346, 18157129 and 2 more]; ATP6V1D [PMID 9572882, 9916796, 10224039, 10888887, 12628346, 18157129 and 2 more]; ATP6V1E1 [PMID 9572882, 9916796, 10224039, 10888887, 12628346, 18157129 and 2 more]; ATP6V1F [PMID 9572882, 9916796, 10224039, 10888887, 12628346, 18157129 and 2 more]; ATP6V1G1 [PMID 9572882, 9916796, 10224039, 10888887, 12628346, 18157129 and 2 more]; ATP6V1H [PMID 9572882, 9916796, 10224039, 10888887, 12628346, 18157129 and 2 more]; ATPAF1 [PMID 12110673]; ATPAF2 [PMID 12110673]; B3GALNT1 [PMID 10993897, 12023287]; B3GALT1 [PMID 9582303]; B3GALT4 [PMID 1606358, 9312075, 21519903]; B3GALT5 [PMID 3349045, 10212226, 10837462]; B3GNT2 [PMID 9892646, 35508452]; B3GNT5 [PMID 11283017]; B4GALNT1 [PMID 1601877, 1606358, 7961890]; B4GALNT3; B4GALNT4; B4GALT1 [PMID 9857011, 11947697, 12763019]; B4GALT2 [PMID 9405390]; B4GALT3 [PMID 9405390]; B4GALT4 [PMID 9792633, 35508452]; B4GALT5.
NME6 catalyses a step that follows the step catalysed by B4GALT6 [PMID 10320813]; CDK11A; DNM1; DNM1L; DNM2; DNM3; DOLK; EXT1 [PMID 9620772, 9756849]; EXT2 [PMID 9620772, 9756849]; GALNT1 [PMID 7592619, 8690719]; GALNT10; GALNT11; GALNT12; GALNT13; GALNT14; GALNT15; GALNT16; GALNT17; GALNT18; GALNT2; GALNT3; GALNT4; GALNT5; GALNT6; GALNT7.
NME6 catalyses a step that follows the step catalysed by GALNT8; GALNT9; GALNTL6; GBGT1 [PMID 23255552]; GCNT2 [PMID 8449405, 11739194]; GCNT3 [PMID 9915862, 35508452]; GNE [PMID 10330343, 10431835]; HAS1; HAS2 [PMID 8651928, 8798477, 8798544, 9083017, 12512858]; HAS3 [PMID 8651928, 8798477, 8798544, 9083017, 12512858]; LALBA [PMID 11947697]; LSG1; MT-ATP6 [PMID 12110673]; MT-ATP8 [PMID 12110673]; MTG1; NTPCR [PMID 17291528]; NUDT10 [PMID 12121577]; NUDT11 [PMID 12121577]; NUDT5 [PMID 27257257]; OGT [PMID 2137449]; PIGA [PMID 7680492, 8193350, 8407896, 8806613, 9325057, 9463366 and 5 more]; PIGC [PMID 7680492, 8193350, 8407896, 8806613, 9325057, 9463366 and 5 more]; PIGH [PMID 7680492, 8193350, 8407896, 8806613, 9325057, 9463366 and 5 more]; PIGP [PMID 7680492, 8193350, 8407896, 8806613, 9325057, 9463366 and 5 more]; PIGQ [PMID 7680492, 8193350, 8407896, 8806613, 9325057, 9463366 and 5 more].
NME6 catalyses a step that follows the step catalysed by PIGY; PKLR [PMID 3126495, 8967971, 10585400]; PKM [PMID 1854723, 8967971, 10585400]; UGCG [PMID 8643456]; UGT1A4 [PMID 1898728, 12433823, 14570768]; UGT1A8 [PMID 17875670]; UGT2B11 [PMID 1352209, 2249376, 8301571, 12433823, 14570768, 14680362]; UGT8 [PMID 9125199, 25519837]; VDAC1; VDAC2; VDAC3; VPS9D1 [PMID 12110673].
NME6 catalyses a step that precedes the step catalysed by ADPGK; ATP5F1A [PMID 12110673]; ATP5F1B [PMID 12110673]; ATP5F1C [PMID 12110673]; ATP5F1D [PMID 12110673]; ATP5F1E [PMID 12110673]; ATP5MC1 [PMID 12110673]; ATP5MC2 [PMID 12110673]; ATP5MC3 [PMID 12110673]; ATP5ME [PMID 12110673]; ATP5MF [PMID 12110673]; ATP5MG [PMID 12110673]; ATP5PB [PMID 12110673]; ATP5PD [PMID 12110673]; ATP5PF [PMID 12110673]; ATP5PO [PMID 12110673]; ATP6V0A1 [PMID 9572882, 9916796, 10224039, 10888887, 12628346, 18157129 and 2 more]; ATP6V0B [PMID 9572882, 9916796, 10224039, 10888887, 12628346, 18157129 and 2 more]; ATP6V0C [PMID 9572882, 9916796, 10224039, 10888887, 12628346, 18157129 and 2 more]; ATP6V0D1 [PMID 9572882, 9916796, 10224039, 10888887, 12628346, 18157129 and 2 more]; ATP6V0E1 [PMID 9572882, 9916796, 10224039, 10888887, 12628346, 18157129 and 2 more]; ATP6V1A [PMID 9572882, 9916796, 10224039, 10888887, 12628346, 18157129 and 2 more]; ATP6V1B2 [PMID 9572882, 9916796, 10224039, 10888887, 12628346, 18157129 and 2 more]; ATP6V1C1 [PMID 9572882, 9916796, 10224039, 10888887, 12628346, 18157129 and 2 more]; ATP6V1D [PMID 9572882, 9916796, 10224039, 10888887, 12628346, 18157129 and 2 more].
NME6 catalyses a step that precedes the step catalysed by ATP6V1E1 [PMID 9572882, 9916796, 10224039, 10888887, 12628346, 18157129 and 2 more]; ATP6V1F [PMID 9572882, 9916796, 10224039, 10888887, 12628346, 18157129 and 2 more]; ATP6V1G1 [PMID 9572882, 9916796, 10224039, 10888887, 12628346, 18157129 and 2 more]; ATP6V1H [PMID 9572882, 9916796, 10224039, 10888887, 12628346, 18157129 and 2 more]; ATPAF1 [PMID 12110673]; ATPAF2 [PMID 12110673]; CANT1; CDS1 [PMID 9115637]; CDS2 [PMID 9889000]; CGAS [PMID 30007416]; CMAS [PMID 9689047]; CRPPA [PMID 26923585]; DCTPP1; DNM1; DNM1L; DNM2; DNM3; DOLK; ENPP1 [PMID 1315502, 2211644, 7830796, 11771660, 12126783, 12147786 and 1 more]; ENPP3 [PMID 9344668, 10524196, 11342463]; ENTPD1 [PMID 31912, 237878, 1968061, 3511062, 4380255, 8529670 and 5 more]; ENTPD2 [PMID 31912, 237878, 1968061, 3511062, 4380255, 8981046 and 4 more]; ENTPD3 [PMID 31912, 237878, 1968061, 3511062, 4380255, 8981046 and 3 more]; ENTPD8 [PMID 31912, 237878, 1968061, 3511062, 4380255, 8981046 and 3 more]; GCH1 [PMID 2500984, 8068008].
NME6 catalyses a step that precedes the step catalysed by GUCY1A1 [PMID 1352257, 7601467, 7761400, 7777544, 7954658, 8838319 and 8 more]; GUCY1A2 [PMID 1352257, 7601467, 7761400, 7777544, 7954658, 8838319 and 8 more]; GUCY1B1 [PMID 1352257, 7601467, 7761400, 7777544, 7954658, 8838319 and 8 more]; GUCY1B2 [PMID 1352257, 7601467, 7761400, 7777544, 7954658, 8838319 and 8 more]; GUCY2C [PMID 1352257, 7601467, 7761400, 7777544, 7954658, 8838319 and 8 more]; GUCY2D [PMID 1352257, 7601467, 7761400, 7777544, 7954658, 8838319 and 8 more]; GUCY2F [PMID 1352257, 7601467, 7761400, 7777544, 7954658, 8838319 and 8 more]; ITPA [PMID 7050910, 10727395, 11278832]; LSG1; MT-ATP6 [PMID 12110673]; MT-ATP8 [PMID 12110673]; MTG1; NPR1 [PMID 1352257, 7601467, 7761400, 7777544, 7954658, 8838319 and 8 more]; NPR2; NTPCR [PMID 17291528]; PCNA [PMID 9889000]; PCYT1A [PMID 7918629]; PCYT1B; PCYT2 [PMID 9083101]; PKLR [PMID 3126495, 8967971, 10585400]; PKM [PMID 1854723, 8967971, 10585400]; PPCS [PMID 11923312]; PROKR2 [PMID 9889000]; TMEM230 [PMID 9889000]; UAP1 [PMID 8025165, 9603950].
NME6 catalyses a step that precedes the step catalysed by UGP2 [PMID 8631325, 9119383]; VPS9D1 [PMID 12110673].
NME6 controls consumption of nucleoside 5'-diphosphate(3-).
NME6 controls production of nucleoside 5'-triphoshate.